Pathway figure: Current Methods to Unravel the Functional Properties of Lysosomal Ion Channels and Transporters
Paper: Current Methods to Unravel the Functional Properties of Lysosomal Ion Channels and Transporters. Margherita Festa, et al. Cells. 2022 Mar;11(6):921. PMC8946281, F5

Caption: Biosynthetic and endocytic traffic routes to vacuoles/lysosomes. The color code of each arrow corresponds to that of the vesicle type involved. Traffic pathways are as follows. Blue, COPII mediated: BFA-sensitive ER to GC; anterograde intra GC cisternae; BFA insensitive ER to MVBs. Gray, COPI mediated: BFA sensitive GC to ER; retrograde intra GC cisternae. Wine, clathrin mediated: AP1-, AP3-, AP4-, GGA-mediated TGN to MVBs (plant cells) or TGN to EEs (animal cells); AP3-mediated GC to VAC (plant cells); AP2-mediated PM to TGN (plant cells) or EEs (animal cells). Notice that the TGN in plant cells also plays the role of animal EEs. Green, secretory vesicles: GC to TGN; TGN to PM. The TGN to MVBs/LEs indirect pathway could involve secretory vesicles from TGN to PM, followed by a possible AP2-mediated clathrin-coated vesicle internalization from PM to MVBs/LEs. Pink, retromer vesicles: MVBs/LE to TGN. Yellow: AP5-mediated traffic involved in maintaining lysosome integrity. Its exact role has to be elucidated, both in animals and plants. Violet: MVBs/LEs to VAC/LYS. Notice that this pathway seems to be a direct fusion event that does not require specific vesicles or coats. Abbreviations: ER, endoplasmic reticulum; GC, Golgi complex; TGN, trans-Golgi network; EEs, early endosomes; MVBs/LEs, multivesicular bodies/late endosomes; VAC/LYS, vacuole/lysosome; PM, plasma membrane; AP, adaptor protein complex; GGA, GGA adaptor-related proteins; BFA, Brefeldin A.
